MNXR188659: Glycine N-phenylacetyltransferase

Reaction: phenylacetyl-CoA (MNXM1104563) + glycine (MNXM29) = H(+) (MNXM1) + phenylacetylglycine (MNXM4775) + CoA (MNXM727276)
Mass and charge balanced.
EC numbers: 2.3.1.13 (glycine N-acyltransferase); 2.3.1.192 (glycine N-phenylacetyltransferase)

The same reaction in each source database:
- BiGG GCN5: Glycine + Phenylacetyl-CoA = Coenzyme A + Phenylacetylglycine
- BiGG PHACCOAGLYACm (Glycine N-phenylacetyltransferase): Coenzyme A + H+ + Phenylacetylglycine = Glycine + Phenylacetyl-CoA
- BiGG PHACGLYc (Glycine N-Acyltransferase, Phenylacetate): Coenzyme A + H+ + Phenylacetylglycine = Glycine + Phenylacetyl-CoA
- KEGG R05841 (phenylacetyl-CoA:glycine N-phenylacetyltransferase): Phenylacetyl-CoA + Glycine <=> Phenylacetylglycine + CoA
- MetaCyc RXN-10821: phenylacetyl-CoA + glycine => H+ + phenylacetylglycine + coenzyme A
- Rhea 27850: phenylacetyl-CoA + glycine = phenylacetylglycine + CoA + H(+)
- ModelSEED rxn04073 (phenylacetyl-CoA:glycine N-phenylacetyltransferase; GAT (gene name); R05841; arylacetyl-CoA N-acyltransferase; arylacetyltransferase; glycine N-phenylacetyltransferase): Glycine + Phenylacetyl-CoA = CoA + H+ + Phenylacetylglycine
- VMH GLYNATm: Glycine + phenylacetyl-CoA(4-) => h + Coenzyme A + Phenylacetylglycine
- VMH HMR_8796: Glycine + phenylacetyl-CoA(4-) => Coenzyme A + Phenylacetylglycine
- VMH PHACGLYc: Glycine + phenylacetyl-CoA(4-) => h + Coenzyme A + Phenylacetylglycine
